CYP19A1: innate immunity interactions
Curated in InnateDB. Organism: Homo sapiens.

- CYP19A1 interacts with CEBPD (physical association; CYP19A1 dna). unspecified method, PMID 18182446; unspecified method, PMID 11994385; chromatin immunoprecipitation assay, epithelial cell, breast adenocarcinoma cell line, PMID 18519709